noscapine biosynthesis (MetaCyc pathway; reactions matched in BKMS-react)

- (S)-scoulerine 9-O-methyltransferase (EC 2.1.1.117): S-adenosyl-L-methionine + (S)-scoulerine = S-adenosyl-L-homocysteine + (S)-tetrahydrocolumbamine
   note: natural substrates
   ids: KEGG R03835; MetaCyc 2.1.1.117-RXN; SABIO-RK 3591; BRENDA BR1438
- 3-O-acetyl-4'-O-demethylpapaveroxine 4'-O-methyltransferase (EC 2.1.1.352): S-adenosyl-L-methionine + 3-O-acetyl-4'-O-demethylpapaveroxine = S-adenosyl-L-homocysteine + 3-O-acetylpapaveroxine
   note: natural substrates
   ids: MetaCyc RXN-13810; BRENDA BR52574
- (S)-tetrahydroprotoberberine N-methyltransferase (EC 2.1.1.122): S-Adenosyl-L-methionine + (S)-Canadine <=> S-Adenosyl-L-homocysteine + (S)-N-Methylcanadine
   note: natural substrates
   ids: KEGG R08789; MetaCyc RXN-13806
- reticuline oxidase (EC 1.21.3.3): (S)-reticuline + O2 = (S)-scoulerine + H2O2
   note: natural substrates
   ids: KEGG R03831; MetaCyc RETICULINE-OXIDASE-RXN; BRENDA BR36965
- (13S,14R)-1,13-dihydroxy-N-methylcanadine 13-O-acetyltransferase (EC 2.3.1.285): acetyl-CoA + (13S,14R)-1,13-dihydroxy-N-methylcanadine = (13S,14R)-13-O-acetyl-1-hydroxy-N-methylcanadine + CoA
   note: natural substrates
   ids: MetaCyc RXN-19905; BRENDA BR52689
-  (EC SPONTANEOUS): (13S,14R)-1,8-Dihydroxy-13-O-acetyl-N-methylcanadine <=> 4'-O-Desmethyl-3-O-acetylpapaveroxine + H+
   note: natural substrates
   ids: MetaCyc RXN-13809
- (S)-canadine synthase (EC 1.14.19.68): (S)-tetrahydrocolumbamine + dioxygen + reduced [NADPH-hemoprotein reductase] = (S)-canadine + H2O + oxidized [NADPH-hemoprotein reductase]
   note: natural substrates, generic, protein
   ids: MetaCyc 1.1.3.36-RXN
- (S)-N-methylcanadine 1-hydroxylase (EC 1.14.14.166): (S)-N-methylcanadine + reduced [NADPH-hemoprotein reductase] + dioxygen = (S)-1-hydroxy-N-methylcanadine + oxidized [NADPH-hemoprotein reductase] + H2O
   note: natural substrates, generic, protein
   ids: MetaCyc RXN-13807
- (13S,14R)-13-O-acetyl-1-hydroxy-N-methylcanadine 8-hydroxylase (EC 1.14.14.167): (13S,14R)-13-O-acetyl-1-hydroxy-N-methylcanadine + dioxygen + reduced [NADPH-hemoprotein reductase] = (13S,14R)-13-O-acetyl-1,8-dihydroxy-N-methylcanadine + H2O + oxidized [NADPH-hemoprotein reductase]
   note: natural substrates, generic, protein
   ids: MetaCyc RXN-13808
- (S)-1-hydroxy-N-methylcanadine 13-hydroxylase (EC 1.14.14.163): (S)-1-hydroxy-N-methylcanadine + dioxygen + reduced [NADPH-hemoprotein reductase] = (13S,14R)-1,13-dihydroxy-N-methylcanadine + H2O + oxidized [NADPH-hemoprotein reductase]
   note: natural substrates, generic, protein
   ids: MetaCyc RXN-19906
- 3-O-acetylpapaveroxine carboxylesterase (EC 3.1.1.105): 3-O-acetylpapaveroxine + H2O = narcotine hemiacetal + acetate
   note: natural substrates
   ids: MetaCyc RXN-13811; BRENDA BR52695
- noscapine synthase (EC 1.1.1.415): narcotine hemiacetal + NAD+ = noscapine + NADH + H+
   note: natural substrates
   ids: MetaCyc RXN-13812; BRENDA BR52506
Gene names in square brackets are Swiss-Prot proteins with that EC number.